Sulodexide Action Pathway (SMP0126173, PW127757)

Organism: Homo sapiens
Category: Metabolite Pathway / Drug Action

Description
Sulodexide mixture of glycosaminoglycans (GAGs), dermatan sulfate (DS) and fast-moving heparin. Its mechanism of action inhibits coagulation by inhibiting antithrombin III thus stopping the conversion of prothrombin and thrombin. Doing that also inhibits the conversion of fibrinogen to fibrin halting the clotting factor. Sulodexide is administered via oral, intravenous or intramuscular, it is mainly metabolized by the liver. It is eliminated through renal, fecal and bile routes, and sometimes adverse effects occur that relate to the gastrointestinal system. Some other adverse reaction to sulodexide despite being fairly well tolerated includes diarrhea, epigastralgia, dyspepsia, heartburn and dizziness. Some allergic reactions can cause skin rash but these occurrences are rare.

Proteins
Antithrombin-III (SERPINC1, P01008); Coagulation factor X (F10, P00742); Prothrombin (F2, P00734); Fibrinogen alpha chain (FGA, P02671); Fibrinogen beta chain (FGB, P02675); Fibrinogen gamma chain (FGG, P02679)

Compounds and other labels in the diagram
Calcium; Inhibition

References
PMID 12818259, PMID 9436179, PMID 22282689, PMID 6688357, PMID 2990550, PMID 14702039, PMID 6298709, PMID 6572945, PMID 8476848, PMID 1902434, PMID 3768336, PMID 15489334